Kennedy pathway
Organism: Mus musculus. WikiPathways WP1771.
Classified as: phospholipid metabolic pathway; CDP-choline pathway of phosphatidylcholine biosynthesis

The CDP-choline pathway, first identified by Eugene Kennedy in 1956, is the predominant mechanism by which mammalian cells synthesize phosphatidylcholine (PC) for incorporation into membranes or lipid-derived signalling molecules. The CDP-choline pathway represents one half of what is known as the Kennedy pathway. The other half is the CDP-ethanolamine pathway which is responsible for the biosynthesis of the phospholipid product phosphatidylethanolamine (PE).
Source: Wikipedia

Interactions (the order is not curated; it follows the arrows of the diagram):
1. Sphingolipids is converted to Ethanolamine (catalysed by Sgpl1)
2. Ethanolamine + ADP is converted to O-Phosphoethanolamine + ATP (catalysed by (Etnk1, Etnk2))
3. O-Phosphoethanolamine + CTP is converted to CDP-Ethanolamine + PPi (catalysed by Pcyt2)
4. CDP-Ethanolamine + AAG + DAG is converted to Phosphatidylethanolamine + CMP (catalysed by Cept1)
5. Phosphatidylethanolamine + SAM is converted to Phosphatidylcholines + SAH (catalysed by Pemt; dashed line)
6. Phosphatidylethanolamine + L-Serine is converted to Phosphatidylserine + Ethanolamine (catalysed by Ptdss2)
7. Phosphatidylcholines + L-Serine is converted to Phosphatidylserine + Choline (catalysed by Ptdss1)
8. Phosphatidylserine is converted to Phosphatidylethanolamine (catalysed by Pisd)
9. Choline + ADP is converted to Phosphocholine + ATP (catalysed by (Chkb, Chka))
10. Phosphocholine + CTP is converted to CDP-choline + PPi (catalysed by Chpt1)
11. CDP-choline + AAG + DAG is converted to Phosphatidylcholines + CMP (catalysed by (Pcyt1b, Pcyt1a))

Genes and proteins (14): Pisd, Cept1, Pemt, Chkb, Sgpl1, Ptdss1, Chka, Pcyt1b, Pcyt2, Etnk1, Pcyt1a, Etnk2, Chpt1, Ptdss2

Metabolites: Ethanolamine (KEGG Compound C00189), SAM (KEGG Compound C00019), PPi (CHEBI:18361), Phosphocholine (CHEBI:18132), Sphingolipids (CHEBI:26739), Phosphatidylserine (KEGG Compound C02737), Phosphatidylethanolamine (KEGG Compound C00350), SAH (KEGG Compound C00021), DAG, CMP (CHEBI:17361), ATP (CAS 1927-31-7), Phosphatidylcholines (CAS 8002-43-5), L-Serine (KEGG Compound C00065), ADP (CAS 58-64-0), CDP-choline (KEGG Compound C00307), Choline (KEGG Compound C00114), O-Phosphoethanolamine (KEGG Compound C00346), AAG (CHEBI:73318), CDP-Ethanolamine (KEGG Compound C00570), CTP (CAS 2056-98-6)

Notes on components:
- DAG: DAG = aspartate-alanine-glycine
References:
- Gibellini F et al. (2010) The Kennedy pathway--De novo synthesis of phosphatidylethanolamine and phosphatidylcholine. IUBMB Life. PMID 20503434